Ligand: compound 11 [PMID: 16413183]
Type: synthetic organic

Targets:
coagulation factor VII [F7] (inhibitor, inhibition; pKi 7.0; human; PMID 16413183)
kallikrein B1 [KLKB1] (inhibitor, inhibition, selective; pKi 9.3; human; PMID 16413183)